FUT4
Organism: Homo sapiens
Identifier: P22083
Protein name: Alpha-(1,3)-fucosyltransferase 4

Regulation collected from pathway and interaction resources:
AR (Androgen receptor) regulates transcription of FUT4 [HTRIdb; PMID 20610535]
ELK1 (ETS domain-containing protein Elk-1) induces transcription of FUT4 [DoRothEA-reviews, RegNetwork, TRED, TRRUST, DoRothEA confidence A; PMID 11006292]
HSF1 (Heat shock factor protein 1) induces transcription of FUT4 [ExTRI, TRRUST, DoRothEA confidence D; PMID 23959823]
SP1 (Transcription factor Sp1) induces transcription of FUT4 [ExTRI, TRRUST, DoRothEA confidence D; PMID 23959823]
hsa-miR-125a targets the mRNA of FUT4 [miRTarBase; PMID 33520365]
hsa-miR-199a* targets the mRNA of FUT4 [miRTarBase; PMID 22411914]

Intercellular roles and location: intracellular, transmembrane, transmembrane predicted